Type: protein
Organism: Homo sapiens

Targets:
1. [this protein] up-regulates CASP3 by dephosphorylation at Ser150. PMID 15569672
2. [this protein] up-regulates the activity of KIF20A by dephosphorylation at Ser878. PMID 27939310
3. [this protein] down-regulates AKT (protein family) by dephosphorylation at Thr308. PMID 16495456
4. [this protein] down-regulates AKT1 by dephosphorylation at Thr308. PMID 16495456
5. [this protein] down-regulates BCL2 by dephosphorylation at Ser70. PMID 18845789

Regulator: PPP2R5B
Identifier: Q15173
Protein name: Serine/threonine-protein phosphatase 2A 56 kDa regulatory subunit beta isoform